Pathway figure: Tailoring of Novel Azithromycin-Loaded Zinc Oxide Nanoparticles for Wound Healing
Paper: Tailoring of Novel Azithromycin-Loaded Zinc Oxide Nanoparticles for Wound Healing. Mohammed S. Saddik, et al. Pharmaceutics. 2022 Jan;14(1):111. PMC8780377, SF1

Caption: Synthesis pathway for the investigated ZnONPs.
